CYB5R1 (Homo sapiens): relations recorded in KEGG
The pairs below are inferred automatically from reactions and complexes. Any citations are for those, not for the pair itself.

CYB5R1 catalyses a step that follows the step catalysed by SCD5.
CYB5R1 catalyses a step that precedes the step catalysed by SCD5.